MNXR184296: reaction in the MetaNetX namespace

Reaction: erythrodiol (MNXM104925) + Reduced flavin (MNXM728242) + O2 (MNXM735438) = Flavin (MNXM729101) + oleanolic aldehyde (MNXM741754) + 2 H2O (WATER)
Not balanced or not checked.
Compounds:
- erythrodiol (MNXM104925; chebi:67939), C30H50O2, charge 0, SMILES CC1(C)CC[C@]2(CO)CC[C@]3(C)C(=CC[C@@H]4[C@@]5(C)CC[C@H](O)C(C)(C)[C@@H]5CC[C@]43C)[C@@H]2C1
- Reduced flavin (MNXM728242; seedM:cpd21035), C12H11N4O2*, charge 0, SMILES [*]N1C2=CC(C)=C(C)C=C2NC2C(=O)NC(=O)N=C21
- O2 (MNXM735438; chebi:15379), O2, charge 0, SMILES O=O
- Flavin (MNXM729101; seedM:cpd11630), C12H9N4O2*, charge 0, SMILES [*]N1C2=CC(C)=C(C)C=C2N=C2C(=O)NC(=O)N=C21
- oleanolic aldehyde (MNXM741754; chebi:82827), C30H48O2, charge 0, SMILES CC1(C)CC[C@]2(C=O)CC[C@]3(C)C(=CC[C@@H]4[C@@]5(C)CC[C@H](O)C(C)(C)[C@@H]5CC[C@]43C)[C@@H]2C1
- H2O (WATER; mnx:WATER), H2O, charge 0, SMILES [H]O[H]

The same reaction in each source database:
- ModelSEED rxn41882: O2 + Reduced flavin + 3beta-erythrodiol = 2 H2O + H+ + Flavin + oleanolic aldehyde
